1,4-beta-D-mannooligosaccharide mannohydrolase
KEGG reaction R08614

Equation:
1,4-beta-D-Mannooligosaccharide + H2O <=> D-Mannose + 1,4-beta-D-Mannooligosaccharide

Compounds:
* H2O (C00001, H2O)
* D-Mannose (C00159, C6H12O6)
* 1,4-beta-D-Mannooligosaccharide (C17207, H2O(C6H10O5)n)

Enzymes:
* beta-mannosidase (EC 3.2.1.25)

Comment:
* Same as: R06207
